Organism: Burkholderia multivorans (strain ATCC 17616 / 249)

Sub-pathway: riboflavin from 2-hydroxy-3-oxobutyl phosphate and 5-amino-6-(D-ribitylamino)uracil
Step 1 of 2: 6,7-dimethyl-8-ribityllumazine synthase, gene ribH (Bmul_2441), UniProt A9AF24, EC 2.5.1.78
  (2S)-2-hydroxy-3-oxobutyl phosphate + 5-amino-6-(D-ribitylamino)uracil = 6,7-dimethyl-8-(1-D-ribityl)lumazine + phosphate + 2 H2O + H(+) [RHEA:26152]
  Function: Catalyzes the formation of 6,7-dimethyl-8-ribityllumazine by condensation of 5-amino-6-(D-ribitylamino)uracil with 3,4-dihydroxy-2-butanone 4-phosphate. This is the penultimate step in the biosynthesis of riboflavin.
  Evidence for the pathway: by sequence model

Pathway: riboflavin biosynthesis (cofactor biosynthesis) in Burkholderia multivorans (strain ATCC 17616 / 249).
